Reaction: 3'-Phosphoadenylyl sulfate + 2-Methoxyestrone <-> Adenosine 3',5'-bisphosphate + 2-Methoxyestrone 3-sulfate (SABIO-RK)
Pathways: Steroid hormone biosynthesis
KEGG Reaction: R00536